Regulated entity: LPIN1
Type: protein
Organism: Homo sapiens
Identifier: Q14693
Protein name: Phosphatidate phosphatase LPIN1

Curated causal relations that act on it:
CTDNEP1 (CTD nuclear envelope phosphatase 1) up-regulates the activity of LPIN1 by dephosphorylation at Ser106 (IPMHLATsPILSEGA).
  Evidence (PMID 17420445; Homo sapiens, BHK cell): Dullard significantly dephosphorylates mouse lipin 1b only in BHK cells (Fig. 5A). This is most clearly seen by using the antibody prepared against the phosphorylation site Ser-106. Dephosphorylation of lipin results in its translocation to the nuclear envelope and endoplasmic reticulum membranes from the cytosol and generation of diacylglycerol

SRC (Proto-oncogene tyrosine-protein kinase Src) up-regulates the activity of LPIN1 by phosphorylation at Tyr413 (DPEVAALyFPKNGDP), Tyr398 (HLGADGVyLDDLTDM), Tyr795 (FPNTEPFyAAFGNRP).
  Evidence (PMID 33203880; Homo sapiens, HEK-293T cell): Obesity-associated microenvironmental factors and other Src-activating growth factors, including the epidermal growth factor, activate Src and promote Src-mediated lipin-1 phosphorylation on Tyr398, Tyr413 and Tyr795 residues. The tyrosine phosphorylation of lipin-1 markedly increases its PAP activity, accelerating the synthesis of glycerophospholipids and triglyceride.

CHKA (Choline kinase alpha) down-regulates the activity of LPIN1 by phosphorylation.
  Evidence (PMID 28049764; Homo sapiens): Because CKI is a constitutively active kinase and ubiquitously distributed in many cell types, high mTORC1 activity depending on nutritional status may be a physiological cue for Lipin1 degradation mediated by CKI and beta-TRCP. Thus, we propose that mTORC1 may function as a priming kinase for CKI to promote the phosphorylation of the degron motif in Lipin1.